Ortholog: sorcin
KEGG ortholog K23924
Symbol: SRI

## Functional classification
* KEGG Orthology (KO) > Brite Hierarchies > Protein families: signaling and cellular processes > Domain-containing proteins not elsewhere classified
* Domain-containing proteins not elsewhere classified > EF-hand domain-containing proteins > Other EF-hand domain-containing proteins

## Genes in model organisms
* Homo sapiens (human): SRI
* Mus musculus (house mouse): Sri
* Rattus norvegicus (rat): Sri
* Danio rerio (zebrafish): sri

## Cross-references
* GO: 0005246

## References
* Wang SL et al. Isolation and molecular cloning of human sorcin a calcium-binding protein in vincristine-resistant HOB1 lymphoma cells. Biochim Biophys Acta 1260:285-93 (1995) PMID:7873602
